SynGO synapse annotation of Neto2
GO-CAM causal activity model. Organism: Rattus norvegicus.
Rationale: Fig.6: "Neto2 Ser-409 phosphorylation inhibits synaptic targeting of GluK1 in CA1 pyramidal neurons" - "As previously reported, we found a substantial increase in GluK1 synaptic responses in the presence of Neto2 WT (Fig. 6A). Co-expression of GluK1 with the phosphodeficient mutant Neto2 S409A also showed a similar increase in synaptic responses (Fig. 6B). By contrast, there was significantly less enhancement of synaptic currents when co-expressed with Neto2 S409D, the phosphomimetic mutant (Fig. 6, C and D). We have previously shown that Neto2 itself does not regulate AMPAR-mediated synaptic transmission (9). Taken together, these results show that when Neto2 is phosphorylated at Ser-409 the synaptic targeting of GluK1 is inhibited.". Experimental description: - "rat hippocampal slice cultures were biolistically transfected " - Species of over-expressed Neto2 is not stated in the publication. The authors were contacted for additional information (dd 2/7/2018, [e-mail address]). Answer: "Dear Pim van Nierop, Here is the species information for all the constructs used/ experiments conducted. Hope this is the information you are looking for. Please let me know if you have any other questions. Fig. 1, 2 and 3 GST-Neto1 (C-tail)- Mouse GST-Neto2 (C-tail)- Rat Fig. 4A-4D Overexpression of Neto2 in heterologous cells- Rat Fig. 4E Detection of endogenous phosphorylation from mouse brain- no overexpression Fig. 5 and 6 Overexpression of Neto2 and mutants- Rat Best, Richa Lomash."
Gene products: Neto2

Annotated activities:
1. activity of Neto2 [over expression analysis, patch-clamp recording: PMID 28717010]
   part of: regulation of neurotransmitter receptor localization to postsynaptic specialization membrane (occurs in glutamatergic synapse (part of hippocampal formation)) [PMID 28717010]